mitochondrial tRNA modification (GO:0070900 ) proline
GO-CAM causal activity model. Organism: Schizosaccharomyces pombe, Schizosaccharomyces pombe 972h-.
Gene products: SPBC24C6.03, SPMITTRNAPRO.01, cca2, ips1, mss1, nfs1, slm3, trm5, tuf1

Activities in causal order:
1. ATP:3'-cytidine-cytidine-tRNA adenylyltransferase activity, enabled by cca2 [GO_REF:0000033, PMID 30528393]
   occurs in: mitochondrial matrix [GO_REF:0000111]
   part of: mitochondrial tRNA 3'-end processing [GO_REF:0000033, PMID 30528393]
   provides input for step 5 (slm3 tRNA-uridine 2-sulfurtransferase activity) [GO_REF:0000033, PMID 30528393]; step 2 (trm5 tRNA (guanine(37)-N1)-methyltransferase activity) [GO_REF:0000033, PMID 30528393]
2. tRNA (guanine(37)-N1)-methyltransferase activity, enabled by trm5 [GO_REF:0000024]
   occurs in: mitochondrial matrix [GO_REF:0000033]
   part of: tRNA N1-guanine methylation [GO_REF:0000033]
   provides input for step 7 (SPBC24C6.03 proline-tRNA ligase activity) [GO_REF:0000024]
3. GTPase activity, enabled by mss1 [GO_REF:0000002]
   occurs in: mitochondrial matrix [GO_REF:0000111]
   part of: mitochondrial tRNA wobble uridine modification [GO_REF:0000024]
   directly positively regulates (+) step 6 (ips1 tRNA 5-taurinomethyluridine synthase activity)
4. cysteine desulfurase activity, enabled by nfs1 [GO_REF:0000024, GO_REF:0000033]
   occurs in: mitochondrial matrix [GO_REF:0000024]
   part of: mitochondrial tRNA wobble position uridine thiolation [GO_REF:0000111]
   provides input for step 5 (slm3 tRNA-uridine 2-sulfurtransferase activity) [GO_REF:0000024, GO_REF:0000033]
5. tRNA-uridine 2-sulfurtransferase activity, enabled by slm3 [GO_REF:0000051]
   occurs in: mitochondrial matrix [GO_REF:0000111]
   part of: mitochondrial tRNA wobble position uridine thiolation [GO_REF:0000024]
   provides input for step 6 (ips1 tRNA 5-taurinomethyluridine synthase activity) [GO_REF:0000051]
6. tRNA 5-taurinomethyluridine synthase activity, enabled by ips1 [GO_REF:0000024]
   occurs in: mitochondrial matrix [GO_REF:0000036]
   part of: mitochondrial tRNA wobble uridine modification [GO_REF:0000033]
   is constitutively upstream of step 7 (SPBC24C6.03 proline-tRNA ligase activity); ACA codon-amino acid adaptor activity
7. proline-tRNA ligase activity, enabled by SPBC24C6.03 [GO_REF:0000033]
   input: L-proline zwitterion (located in mitochondrial matrix) [GO_REF:0000033, PMID 20106903]; SPMITTRNAPRO.01
   occurs in: mitochondrial matrix [GO_REF:0000111]
   part of: tRNA aminoacylation for mitochondrial protein translation [GO_REF:0000111]
   is constitutively upstream of ACA codon-amino acid adaptor activity [GO_REF:0000033, PMID 20106903]
   provides input for step 8 (tuf1 protein-macromolecule adaptor activity) [GO_REF:0000033, PMID 20106903]
8. protein-macromolecule adaptor activity, enabled by tuf1 [PMID 28132884]
   input: alpha-aminoacyl-tRNA; mitochondrial small ribosomal subunit
   occurs in: mitochondrial matrix [GO_REF:0000024]
   part of: mitochondrial translational elongation [GO_REF:0000033, PMID 15695360]